Organism: Mus musculus
Source: iPTMnet
Note: the organism is that of the substrates

Substrates (phosphorylation sites) (6):
- Creb1 (cAMP responsive element binding protein 1): S119 (UniProt); PMID 11970866
- Foxo1 (forkhead box O1): S253 (UniProt); S319 (UniProt); T24 (UniProt); PMID 10347145, 19965929
- Map3k3 (mitogen-activated protein kinase kinase kinase 3): S337 (UniProt); PMID 17242355
- Ndrg1 (N-myc downstream regulated gene 1): S330 (UniProt); T346 (UniProt); PMID 17242355, 15461589
- Ndrg2 (N-myc downstream regulated gene 2): S332 (UniProt); T330 (UniProt); T348 (UniProt); PMID 14985363, 15461589
- Nedd4l (neural precursor cell expressed, developmentally down-regulated gene 4-like): S477 (UniProt); PMID 11742982

Enzyme: SGK1
